Arginine metabolism and its functions in growth, nutrient utilization, and immunonutrition of fish
Arginine metabolism and its functions in growth, nutrient utilization, and immunonutrition of fish. Qingchao Wang, et al. Anim Nutr. 2021 Sep;7(3):716-727. PMC8379419, F2

Fish could catalyze arginine via 3 sets of enzymes: (1) arginine:glycine amidinotransferase (AGAT), (2) nitric oxide synthases (NOS; 3 isozymes, namely, neuronal NOS [nNOS], endothelial NOS [eNOS?, unsure about its existence in fish], and inducible NOS [iNOS]), and (3) arginases (ARG, 2 isozymes, namely, arginase-1 [ARG-1] and arginase-2 [ARG-2], whereas the existence of arginine decarboxylase (ADC) in fish is still unknown. Arginine can activate mTORC1 signaling pathway to promote fish protein synthesis, and regulate AMPK signaling pathway to increase fish glucose uptake and decrease lipid retention. In addition, arginine can also elevate fish disease resistance and immune responses, during which process nitric oxide (NO) and polyamines are involved in. mTORC1 = mechanistic Target of Rapamycin Complex 1; INS/IGF-1 = insulin/insulin-like growth factor-1; AMPK = adenosine 5′-monophosphate-activated protein kinase.

Candidate Homo sapiens genes, from OCR of the figure and alias matching: ARG2, ARG1, SLC38A9, INS, IGF1
